MNXR166965: reaction in the MetaNetX namespace

Reaction: a 2-acylglycerol (MNXM734332) + a carboxylate (MNXM739611) = a 1,2-diacylglycerol (MNXM738568) + H2O (WATER)
Not balanced or not checked.
Compounds:
- a 2-acylglycerol (MNXM734332; chebi:17389), C4H7O4*, charge 0, SMILES [*]C(=O)OC(CO)CO
- a carboxylate (MNXM739611; chebi:29067), CO2*, charge -1, SMILES [*]C(=O)[O-]
- a 1,2-diacylglycerol (MNXM738568; chebi:49172), C5H6O5*2, charge 0, SMILES [*]C(=O)OCC(CO)OC([*])=O
- H2O (WATER; mnx:WATER), H2O, charge 0, SMILES [H]O[H]

The same reaction in each source database:
- Rhea 34359: a 1,2-diacylglycerol + H2O = a 2-acylglycerol + a carboxylate + H(+)
